Candidate Homo sapiens genes, from OCR of the figure and alias matching: FOSL1, AKT1, AKT2, JUNB, MAPK10, PIK3CA, PIK3CB, JUND, JUN, PIK3CG, FOS, PIK3CD, MAPK9, NFKB1, PIK3R3, FOSB, FOSL2, AKT3, MAPK1, MAPK3, MAPK8, MAPK11, MAPK12, STAT3, PIK3R6, MAPK13, PIK3R4, MAPK14, PIK3R5, JAK2, IL6

Caption: IL-6 secreted by Kupffer cells or hepatocytes binds to IL-6Rα and induces the homodimerization of IL-6Rα with gp130, activating downstream signaling pathways such as JAK/STAT3, PI3K/Akt and MAPK pathways, which promote proliferation and survival of cells, inflammatory amplification and tumor invasion and metastasis.
Paper: Involvement of inflammation and its related microRNAs in hepatocellular carcinoma. Ke Jin, et al. Oncotarget. 2017 Mar 28;8(13):22145-22165. PMC5400654, F3
Pathway figure: Involvement of inflammation and its related microRNAs in hepatocellular carcinoma
